large subunit ribosomal protein L16
KEGG ortholog K02878
Symbol: RP-L16, MRPL16, rplP

Pathways
- Ribosome (map03010)

Functional classification
- KEGG Orthology (KO) > Brite Hierarchies > Protein families: genetic information processing > Ribosome
- Ribosome > Ribosomal proteins > Mitochondria/ Chloroplast > Large subunit
- Ribosome > Ribosomal proteins > Bacteria > Large subunit
- Ribosomal proteins [br01610.html] > Ribosomal proteins in prokaryotes and eukaryotes

Genes in model organisms
- Homo sapiens (human): MRPL16
- Mus musculus (house mouse): Mrpl16
- Drosophila melanogaster (fruit fly): mRpL16
- Caenorhabditis elegans (nematode): mrpl-16
- Arabidopsis thaliana (thale cress): rpl16
- Escherichia coli K-12 MG1655: rplP
- Bacillus subtilis subsp. subtilis 168: rplP
- Rattus norvegicus (rat): Mrpl16
- Danio rerio (zebrafish): mrpl16
- Oryza sativa japonica (Japanese rice): rpl16
- Mycobacterium tuberculosis H37Rv: rplP
- Pseudomonas aeruginosa PAO1: rplP
- Synechocystis sp. PCC 6803: rpl16

Cross-references
- COG: COG0197
- GO: 0005762 0022625

References
- McNicholas PM et al. Effects of mutations in ribosomal protein L16 on susceptibility and accumulation of evernimicin. Antimicrob Agents Chemother 45:79-83 (2001) doi:10.1128/AAC.45.1.79-83.2001
- Arnold RJ and Reilly JP. Observation of Escherichia coli ribosomal proteins and their posttranslational modifications by mass spectrometry. Anal Biochem 269:105-12 (1999) doi:10.1006/abio.1998.3077
